# PRKC2

Organism: Aplysia californica
Source: iPTMnet
Note: the organism is that of the substrates

Substrates (phosphorylation sites) (1):
- LOC100533340 (synaptotagmin, p65): S123 (UniProt); PMID 12867508
